MNXR192723: reaction in the MetaNetX namespace

Reaction: UDP-2,3-dideoxy-2-acetamido-3-acetamidino-alpha-D-mannuronic acid = UDP-2,3-diacetamido-2,3-dideoxy-alpha-D-mannuronate
Not balanced or not checked.
Compounds:
- UDP-2,3-dideoxy-2-acetamido-3-acetamidino-alpha-D-mannuronic acid (MNXM1100720; keggC:C22246), C19H29N5O17P2, charge 0, SMILES CC(=N)N[C@H]1[C@H](O)[C@@H](C(=O)O)O[C@H](OP(=O)(O)OP(=O)(O)OC[C@H]2O[C@@H](N3C=CC(=O)NC3=O)[C@H](O)[C@@H]2O)[C@H]1NC(C)=O
- UDP-2,3-diacetamido-2,3-dideoxy-alpha-D-mannuronate (MNXM5322; chebi:58746), C19H25N4O18P2, charge -3, SMILES CC(=O)N[C@@H]1[C@@H](OP(=O)([O-])OP(=O)([O-])OC[C@H]2O[C@@H](N3C=CC(=O)NC3=O)[C@H](O)[C@@H]2O)O[C@H](C(=O)[O-])[C@@H](O)[C@@H]1NC(C)=O

The same reaction in each source database:
- KEGG R12586: UDP-2,3-diacetamido-2,3-dideoxy-alpha-D-mannuronate <=> UDP-2,3-dideoxy-2-acetamido-3-acetamidino-alpha-D-mannuronic acid
